HATs acetylate histones

Organism: Homo sapiens
Source: Reactome R-HSA-3214847

Histone acetyltransferases (HATs) involved in histone modifications are referred to as A-type or nuclear HATs. They can be grouped into at least four families based on sequence conservation within the HAT domain: Gcn5/PCAF, MYST, p300/CBP and Rtt109. The p300/CBP and Rtt109 families are specific to metazoans and fungi respectively (Marmorstein & Trievel 2009). Gcn5/PCAF and MYST family members have no significant sequence homology but share a globular alpha/beta fold with a common structure involved in acetyl-Coenzyme A (ACA) binding. Both use a conserved glutamate residue for the acetyl transfer reaction but may not share a common catalytic mechanism (Trievel et al. 1999, Tanner et al. 1999, Yan et al. 2002, Berndsen et al. 2007). The p300/CBP HAT domain has no homology with the other families but some structural conservation within theACA-binding core (Liu et al. 2008). In addition to histone acetylation, members of all 3 human HAT families have been shown to acetylate non-histones (Glozak et al. 2005).
HATs and histone deacetylase (HDAC) enzymes generally act not alone but as part of multiprotein complexes. There are numerous examples in which subunits of HAT or HDAC complexes influence their substrate specificity and lysine preference, which in turn, affect the broader functions of these enzymes (Shahbazian & Grunstein 2007).
N.B. The coordinates of post-translational modifications represented and described here follow UniProt standard practice whereby coordinates refer to the translated protein before any further processing. Histone literature typically refers to coordinates of the protein after the initiating methionine has been removed. Therefore the coordinates of post-translated residues in the Reactome database and described here are frequently +1 when compared with the literature.
Evidence (PubMed): 17362198, 18722564, 18273021, 10373413, 12368900, 10430873, 16289629, 17223684

Parent pathway: Chromatin modifying enzymes

Steps (the source gives no order):

1. CLOCK acetylates lysine-15 of histone H3, H4
Inputs: Ac-CoA + Histone H3, H4
Outputs: CoA + AcK15-histone H3, AcK-HIST1H4
Location: nucleoplasm
Enzyme or catalyst: CLOCK, histone acetyltransferase activity (EC 2.3.1.48)
CLOCK is a central element of the core clock mechanism that governs circadian rhythms. It has intrinsic histone acetyltransferase (HAT) activity which regulates the transcription of many clock-controlled genes (Doi et al. 2006, Hirayama et al. 2007). The carboxy-terminal region of CLOCK displays significant sequence homology with the carboxy-terminal domain of NCOA3 (ACTR), which also has intrinsic HAT activity (Chen et al. 1997). CLOCK acetylates histones H3 and H4 with greatest activity at H3K14, lesser activity at H3K9, but does not acetylate H2A and H2B (Doi et al. 2006 and Nakahata et al. 2007).
Where:
  Ac-CoA = acetyl-CoA(4-)
  Histone H3, H4 = any of Replicative histone H3, HIST1H4 (H4C1)
  Replicative histone H3 = any of HIST1H3A (H3C1), HIST2H3A (H3C15)
  CoA = coenzyme A(4-)
  AcK15-histone H3, AcK-HIST1H4 = any of AcK15-histone H3, AcK-HIST1H4 (H4C1)
  AcK15-histone H3 = any of Histone H3a (H3C1) {N6-acetyl-L-lysine at 15}, Ack15-HIST2H3A (H3C15)
  Ack15-HIST2H3A (H3C15): with N6-acetyl-L-lysine at 15
  AcK-HIST1H4 (H4C1): with N6-acetyl-L-lysine
Evidence (PubMed): 17317138, 18075593, 16678094, 22834651, 9267036

2. NuA4 complex acetylates histone H2A, HIST1H4
Inputs: Histone H2A, H4 + Ac-CoA
Outputs: CoA + AcK-histone H2A, AcK-HIST1H4
Location: nucleoplasm
Enzyme or catalyst: NuA4, histone acetyltransferase activity (EC 2.3.1.48)
The NuA4 complex contains the histone acetyltransferase (HAT) KAT5 (TIP60), a member of the MYST family. The first characterisation of a mammalian NuA4 complex identified the additonal components TRRAP, the Enhancer of Polycomb protein (EPC1), actin-like protein ACTL6A (BAF53a), which is a homolog of yeast Arp4, actin (ACTB), the SNF2-related helicase p400 (EP400) and the AAA ATPases RUVBL1 (TIP49a) and RUVBL2 (TIP49b) (Ikura et al. 2000). Subsequently further copmponents were identified as MRGBP, MORF4L1 (MRG15), MORF4L2 (MRGX), (Cai et al. 2003), BRD8, DMAP1, ING3, MEAF6, YEATS4 (Doyon et al. 2004) and VPS72 (YL1) (Cai et al. 2005).
Where:
  Histone H2A, H4 = any of Histone H2A, HIST1H4 (H4C1)
  Histone H2A = any of Histone HIST1H2A, Histone HIST2H2A, HIST3H2A
  Histone HIST1H2A = any of HIST1H2AA (H2AC1), HIST1H2AB (H2AC4), HIST1H2AC (H2AC6), HIST1H2AD (H2AC7), HIST1H2AG, HIST1H2AH, HIST1H2AJ
  Histone HIST2H2A = any of HIST2H2AA3, HIST2H2AB, HIST2H2AC
  AcK-histone H2A, AcK-HIST1H4 = any of AcK-HIST1H4 (H4C1), AcK-histone H2A
  AcK-histone H2A = any of AcK-histone HIST1H2A, AcK-histone HIST2H2A, AcK-HIST3H2A
  AcK-histone HIST1H2A = any of Ack-HIST1H2AA (H2AC1), Ack-HIST1H2AB (H2AC4), Ack-HIST1H2AC (H2AC6), Ack-HIST1H2AD (H2AC7), Ack-HIST1H2AG, Ack-HIST1H2AH, Ack-HIST1H2AJ
  Ack-HIST1H2AA (H2AC1): with N6-acetyl-L-lysine
  Ack-HIST1H2AB (H2AC4): with N6-acetyl-L-lysine
  Ack-HIST1H2AC (H2AC6): with N6-acetyl-L-lysine
  Ack-HIST1H2AD (H2AC7): with N6-acetyl-L-lysine
  Ack-HIST1H2AG: with N6-acetyl-L-lysine
  Ack-HIST1H2AH: with N6-acetyl-L-lysine
  Ack-HIST1H2AJ: with N6-acetyl-L-lysine
  AcK-histone HIST2H2A = any of AcK-HIST2H2AA3, AcK-HIST2H2AB, AcK-HIST2H2AC
  AcK-HIST2H2AA3: with N6-acetyl-L-lysine
  AcK-HIST2H2AB: with N6-acetyl-L-lysine
  AcK-HIST2H2AC: with N6-acetyl-L-lysine
  AcK-HIST3H2A: with N6-acetyl-L-lysine
  NuA4 = complex of YEATS4, DMAP1, EP400, ACTL6A, ACTB, MEAF6, EPC1, ING3, MORF4L2, KAT5, RUVBL2, MORF4L1, TRRAP, MRGBP, BRD8, VPS72, RUVBL1
Evidence (PubMed): 10966108, 15647280, 12963728, 14966270

3. KAT7-containing ING4/5 complexes acetylate Me3K-histone H3
Inputs: Ac-CoA + Me3K-histone H3
Outputs: Ack-Me3K-histone H3 + CoA
Location: nucleoplasm
Enzyme or catalyst: HBO1-ING4/5 complex, histone acetyltransferase activity (EC 2.3.1.48)
The Inhibitor of Growth (ING) family are growth regulators, present in all eukaryotes, with five human proteins ING1 to ING5. ING genes are mutated or downregulated in many forms of cancer. They have roles in chromatin modification and remodeling, gene-specific transcription regulation, and DNA repair, recombination, and replication (Saksouk et al. 2008, Awakumovv et al. 2012).
Human INGs can be divided into three groups: ING1/2, ING3, and ING4/5, based on their association with three distinct types of protein complexes (Doyon et al. 2006). All regulate chromatin via histone acetylation and deacetylation. The catalytic histone acetyltransferase (HAT) subunits of ING complexes are members of the MYST family, KAT5 (Tip60), KAT7 (HBO1) KAT6A (MOZ), KAT6B (MORF), and KAT8 (MOF). ING4 exists in vivo as a dimer, binding two lysine-4 trimethylated histone H3 (H3K4me3) modifications (Palacios et al. 2010). Homology modeling suggests that other INGs are likely to be dimers (Culurgioni et al. 2012).
KAT7-ING4/5 complexes interact with lysine-4 trimethylated histone H3 (H3K4me3), acetylating surrounding histone tails to stimulate local transcription (Palacios et al. 2008, Champagne et al. 2008, Hung et al. 2009, Saksouk et al. 2009).
Where:
  Me3K-histone H3 = any of Me3K5-HIST1H3A (H3C1), Me3K10-HIST1H3A (H3C1), H3K27Me3 (H3C1)
  Me3K5-HIST1H3A (H3C1): with N6,N6,N6-trimethyl-L-lysine at 5
  Me3K10-HIST1H3A (H3C1): with N6,N6,N6-trimethyl-L-lysine at 10
  H3K27Me3 (H3C1): with N6,N6,N6-trimethyl-L-lysine at 28
  Ack-Me3K-histone H3 = any of Ack-Me3K5-HIST1H3A (H3C1), AcK-Me3K10-HIST1H3A (H3C1), AcK-Me3K28-HIST1H3A (H3C1)
  Ack-Me3K5-HIST1H3A (H3C1): with N6,N6,N6-trimethyl-L-lysine at 5, N6-acetyl-L-lysine
  AcK-Me3K10-HIST1H3A (H3C1): with N6,N6,N6-trimethyl-L-lysine at 10, N6-acetyl-L-lysine
  AcK-Me3K28-HIST1H3A (H3C1): with N6,N6,N6-trimethyl-L-lysine at 28, N6-acetyl-L-lysine
  HBO1-ING4/5 complex = complex of ING4,5 dimers, KAT7, PHF17,(15,16), MEAF6
  ING4,5 dimers = any of ING4 Homodimer, ING5 Homodimer
  ING4 Homodimer = complex of 2 ING4
  ING5 Homodimer = complex of 2 ING5
  PHF17,(15,16) = any of PHF17 (JADE1), PHF15 (JADE2), PHF16 (JADE3)
Evidence (PubMed): 19187766, 22334692, 18381289, 16387653, 15196461, 22144582, 19187765, 18623064, 18239855

4. ATF2 acetylates histone H2B, H4
Inputs: Ac-CoA + Histone H2B, H4
Outputs: AcK-replicative histone H2B, H4 + CoA
Location: nucleoplasm
Enzyme or catalyst: p-T69,T71-ATF2, histone acetyltransferase activity (EC 2.3.1.48)
ATF2 (activating transcription factor 2) is a basic leucine zipper (bZIP) protein and member of the activator protein-1 (AP-1) family (Wagner et al. 2001). The basic region of ATF2 binds DNA while the leucine zipper region allows dimerization with partners. ATF2 is a histone acetyltransferase (HAT), which specifically acetylates histones H2B and H4 in vitro. ATF2 is sequentially phosphorylated on threonine residues T69 and T71 by protein kinases ERK1/2 and p38 (van Dam et al. 1995, Livingstone et al. 1995, Ouwens et al. 2002, Baan et al. 2009). This phosphorylated form has increased HAT activity (Kawasaki et al. 2000).
Where:
  Histone H2B, H4 = any of Histone H2B, HIST1H4 (H4C1)
  Histone H2B = any of Histone HIST1H2B, HIST2H2BE, HIST2H2BF, HIST3H2BB
  Histone HIST1H2B = any of HIST1H2BA (H2BC1), HIST1H2BB (H2BC3), HIST1H2BC (H2BC4), HIST1H2BD (H2BC5), HIST1H2BH (H2BC9), HIST1H2BJ, HIST1H2BK, HIST1H2BL, HIST1H2BM, HIST1H2BN, HIST1H2BO
  AcK-replicative histone H2B, H4 = any of AcK-HIST1H4 (H4C1), AcK-histone H2B
  AcK-histone H2B = any of AcK-histone HIST1H2B, Ack-HIST2H2BE, AcK-HIST2H2BF, AcK-HIST3H2BB
  AcK-histone HIST1H2B = any of AcK-HIST1H2BA (H2BC1), AcK-HIST1H2BB (H2BC3), AcK-HIST1H2BC (H2BC4), AcK-HIST1H2BD (H2BC5), AcK-HIST1H2BH (H2BC9), AcK-HIST1H2BJ, AcK-HIST1H2BK, AcK-HIST1H2BL, AcK-HIST1H2BM, AcK-HIST1H2BN, AcK-HIST1H2BO
  AcK-HIST1H2BA (H2BC1): with N6-acetyl-L-lysine
  AcK-HIST1H2BB (H2BC3): with N6-acetyl-L-lysine
  AcK-HIST1H2BC (H2BC4): with N6-acetyl-L-lysine
  AcK-HIST1H2BD (H2BC5): with N6-acetyl-L-lysine
  AcK-HIST1H2BH (H2BC9): with N6-acetyl-L-lysine
  AcK-HIST1H2BJ: with N6-acetyl-L-lysine
  AcK-HIST1H2BK: with N6-acetyl-L-lysine
  AcK-HIST1H2BL: with N6-acetyl-L-lysine
  AcK-HIST1H2BM: with N6-acetyl-L-lysine
  AcK-HIST1H2BN: with N6-acetyl-L-lysine
  AcK-HIST1H2BO: with N6-acetyl-L-lysine
  Ack-HIST2H2BE: with N6-acetyl-L-lysine
  AcK-HIST2H2BF: with N6-acetyl-L-lysine
  AcK-HIST3H2BB: with N6-acetyl-L-lysine
  p-T69,T71-ATF2: with O-phospho-L-threonine at 71, O-phospho-L-threonine at 69
Evidence (PubMed): 10821277, 11402330, 7737130, 7737129, 19647037, 12110590

5. KAT2 complexes acetylate histone H3
Inputs: Replicative histone H3 + Ac-CoA
Outputs: CoA + AcK15-histone H3
Location: nucleoplasm
Enzyme or catalyst: KAT2A,B complexes, histone acetyltransferase activity (EC 2.3.1.48)
KAT2A (GCN5) and KAT2B (PCAF) are histone acetyltransferases (HATs) that act as part of large multimember complexes to facilitate transcription by acetylating histones H3 and H4. In eukaryotes the SPT-ADA-GCN5 acetyltransferase (SAGA) complex has 19 subunits including TRRAP, ENY2, USP22 and subunits belonging to the ADA, SPT, TAF, and SGF group of proteins (Nagy et al. 2009). The ADA2A-containing (ATAC) complex shares with SAGA a core composed of KAT2A-TADA3 (ADA3)-CCDC101 (STAF36, SGF29) and either TADA2A (ADA2a) in ATAC, or TADA2B (ADA2b) in SAGA. ATAC complexes contain a second putative HAT, called CSRP2BP (ATAC2), and five other subunits; YEATS2, ZZZ3, MBIP, WDR5, and DR1 (NC2-Beta) (Guelman et al. 2009). CSRP2BP has weak HAT activity in vitro but it's main function is to maintain the structural integrity of ATAC (Guelman et al. 2009). At present, the biological function of the ATAC complex is not well understood. In vitro GCN5 acetylates mainly histone H3K14 (lysine-15 in the UniProt peptide which retains the initiating methionine), but when incorporated into the SAGA complex GCN5 becomes more efficient as an H3K14 acetylase and can also acetylate H3K9 and H3K18 (Brand et al. 1999, Grant et al. 1999), H3K23, and H3K27 (Kuo et al. 1996, Kuo & Andrews 2013). Drosophila ATAC mainly acetylates histone H4 (Ciurciu et al. 2006, Suganuma et al. 2008), suggested to be due to the presence of CSRP2BP in the complex (Suganuma et al. 2008) but different human ATAC preparations have exhibited a range of specificities with no clear difference between SAGA and ATAC (Guelman et al. 2009, Wang et al. 2008, Nagy et al. 2010). SAGA and ATAC complexes from mouse and human contain either GCN5 or PCAF in a mutually exclusive manner (Nagy et al. 2010, Krebs et al. 2010, Spedale et al. 2012).
The SAGA complex consists of KAT2A (hGCN5), TADA1 (STAF42), TADA2B (ADA2b), TADA3 (STAF54, ADA3), SUPT3H (SPT3), SUPT7L (STAF65G), TAF5L (PAF65B), TAF6L (PAF65A), TAF9 (TAFII31), TAF12 (TAFII20), TAF10 (TAFII31), TRRAP, SAP130 (Martinez et al. 2001), CCDC101, ATXN7, a factor termed STAF55 that cannot be identified, two further factors described as probable members that cannot be identified STAF46 and STAF60 (Nagy & Tora 2007) plus ATXN7L3, USP22, ENY2 (Zhao et al. 2008) and SUPT20H (Nagy et al. 2009).
N.B. Coordinates of post-translational modifications described here follow UniProt standard practice whereby coordinates refer to the translated protein before any further processing. Histone literature typically refers to coordinates of the protein after the initiating methionine has been removed. Therefore the coordinates of post-translated residues in the Reactome database and described here are frequently +1 when compared with the literature.
Where:
  KAT2A,B complexes = any of STAGA complex, ATAC complex
  STAGA complex = complex of SUPT7L, TAF9, TAF12, SUPT3H, TADA3, SGF29, ENY2, SUPT20H, ATXN7, TAF6L, USP22, TRRAP, KAT2A, TADA1, TADA2B, TAF5L, TAF10, SAP130, ATXN7L3
  ATAC complex = complex of TADA3, YEATS2, ZZZ3, KAT14, KAT2A,B, DR1, SGF29, TADA2A, MBIP, WDR5
  KAT2A,B = any of KAT2A, KAT2B
Evidence (PubMed): 10026213, 19114550, 11564863, 18838386, 19936620, 22426530, 10373431, 8805705, 18327268, 19103755, 17030603, 17694077, 18206972, 23437046, 20508642
Follows, from another pathway: Formation of the GCN5-ATAC complex (in Formation of WDR5-containing histone-modifying complexes); Formation of the PCAF-ATAC complex (in Formation of WDR5-containing histone-modifying complexes)

6. Elongator complex acetylates replicative histone H3, H4
Inputs: Ac-CoA + Histone H3, H4
Outputs: CoA + AcK-histone H3, H4
Location: nucleoplasm
Enzyme or catalyst: Elongator complex, histone acetyltransferase activity (EC 2.3.1.48)
Elongator Protein 3 (ELP3, KAT9) is the catalytic subunit of the highly conserved Elongator complex (Winkler et al. 2001, Hawkes et al. 2002, Li et al. 2005). This unstable six-subunit complex consists of two discrete three-subunit subcomplexes (Winkler et al. 2001). The core Elongator complex (Otero et al. 1999) contains IKBKAP, ELP2 and ELP3. ELP3 has motifs characteristic of the GCN5-related GNAT family of histone acetyltransferases (HATs), but the core Elongator complex has no intrinsic HAT activity, requiring the presence of a complex of Elp4, Elp5, and Elp6 proteins (Winkler et al. 2001).
The Elongator complex is directed specifically toward the N-terminal tails of histones H3 and H4, favouring acetylation at lysine-14 (K14) of histone H3 and lysine-8 (K8) of histone H4 (Winkler et al. 2002).
Yeast Elp3 nulls exhibit slow activation of certain genes and defects in histone H3 acetylation patterns essential for gene activation (Kristjuhan et al. 2002, Winkler et al. 2002, Kristjuhan & Svejstrup 2004). Elp3 is essential for the association of Elongator with nascent RNA in vivo (Petrakis et al. 2004; Svejstrup 2007).
Misregulation of ELP3 is implicated in human disorders that affect neuronal function, including familial dysautonomia (FD), an autosomal recessive neurodevelopmental disease characterized by degeneration of the sensory and autonomic nervous system (Slaugenhaupt & Gusella 2002, Simpson et al. 2009), and the motor neuron degenerative disorder amyotrophic lateral sclerosis (ALS) (Wallis et al. 2008). In mammalian cells Elp3 is essential for promoting transcription-activating histone H3 acetylation in the coding regions of certain neuronal cell motility genes (Close et al. 2006).
Where:
  AcK-histone H3, H4 = any of AcK15-histone H3, AcK9-HIST1H4 (H4C1)
  AcK9-HIST1H4 (H4C1): with N6-acetyl-L-lysine at 9
  Elongator complex = complex of Core Elongator Complex, ELP4:ELP5:ELP6
  Core Elongator Complex = complex of ELP2, ELP1, ELP3
  ELP4:ELP5:ELP6 = complex of ELP4, ELP6, ELP5
Evidence (PubMed): 10024884, 16713582, 18522996, 15902492, 11714725, 11904415, 11435442, 15457216, 12419235, 17466506, 12076674, 15138274, 18996918

7. CREBBP acetylates histone H2B, H3, H4
Inputs: Ac-CoA + Histone H2B, H3, H4
Outputs: AcK-histone H2B, H3, H4 + CoA
Location: nucleoplasm
Enzyme or catalyst: CREBBP, histone acetyltransferase activity (EC 2.3.1.48)
CREBBP (CBP) is named after its interaction with the CRE-binding protein CREB, though it interacts with many other proteins. It is thought to act as an integrator of signals from various pathways (Goodman & Smolik 2000), which compete for a limited amount of nuclear CREBBP. CREBBP and EP300 (p300) are closely related and have overlapping functions but also unique properties, particularly in vivo (Kalkhoven 2004). Both proteins form a physical bridge between DNA-binding transcription factors and the RNA polymerase II complex. Histones are believed to be the main acetylation targets of CREBBP and EP300, but their ability to acetylate and thereby regulate transcription factors such as p53 (Gu & Roeder 1997) is considered significant additional function (Kasper et al. 2006).
CREBBP has intrinsic histone acetyltransferase (HAT) activity on lysine-13 of H2B, lysine-15 of H3 and lysine-9 of H4 (Bannister & Kouzarides 1996, Rekowski & Giannis 2010, Barrett et al. 2011).
Homozygous knockout of CREBBP results in embryonic lethality (Tanaka et al. 1997). Focal deletion of CREBBP demonstrates that it is critical for the in vivo acetylation of lysines on histones H2B, H3 and H4, and cannot be compensated for by the p300 (Barrett et al. 2011).
Genomic aberrations in CREBBP are associated with Rubinstein-Taybi syndrome (Torress et al. 2013).
N.B. Coordinates of post-translational modifications described here follow UniProt standard practice whereby coordinates refer to the translated protein before any further processing. Histone literature typically refers to coordinates of the protein after the initiating methionine has been removed. Therefore the coordinates of post-translated residues in the Reactome database and described here are frequently +1 when compared with the literature.
Where:
  Histone H2B, H3, H4 = any of Histone H2B, Replicative histone H3, HIST1H4 (H4C1)
  AcK-histone H2B, H3, H4 = any of AcK13-replicative histone H2B, AcK15-histone H3, AcK9-HIST1H4 (H4C1)
  AcK13-replicative histone H2B = any of Ack13-replicative histone HIST1H2B, AcK13-HIST2H2BE, AcK13-HIST2H2BF, AcK13-HIST3H2BB
  Ack13-replicative histone HIST1H2B = any of AcK14-HIST1H2BA (H2BC1), AcK13-HIST1H2BB (H2BC3), AcK13-HIST1H2BC (H2BC4), AcK13-HIST1H2BD (H2BC5), AcK13-HIST1H2BH (H2BC9), AcK13-HIST1H2BJ, Histone H2B K, AcK13-HIST1H2BL, AcK13-HIST1H2BM, AcK13-HIST1H2BN, AcK13-HIST1H2BO
  AcK14-HIST1H2BA (H2BC1): with N6-acetyl-L-lysine at 14
  AcK13-HIST1H2BB (H2BC3): with N6-acetyl-L-lysine at 13
  AcK13-HIST1H2BC (H2BC4): with N6-acetyl-L-lysine at 13
  AcK13-HIST1H2BD (H2BC5): with N6-acetyl-L-lysine at 13
  AcK13-HIST1H2BH (H2BC9): with N6-acetyl-L-lysine at 13
  AcK13-HIST1H2BJ: with N6-acetyl-L-lysine at 13
  Histone H2B K: with N6-acetyl-L-lysine at 13
  AcK13-HIST1H2BL: with N6-acetyl-L-lysine at 13
  AcK13-HIST1H2BM: with N6-acetyl-L-lysine at 13
  AcK13-HIST1H2BN: with N6-acetyl-L-lysine at 13
  AcK13-HIST1H2BO: with N6-acetyl-L-lysine at 13
  AcK13-HIST2H2BE: with N6-acetyl-L-lysine at 13
  AcK13-HIST2H2BF: with N6-acetyl-L-lysine at 13
  AcK13-HIST3H2BB: with N6-acetyl-L-lysine at 13
Evidence (PubMed): 8967953, 15313412, 16428436, 21508930, 23643710, 9294190, 9288740, 10887150, 20493978

8. NCOA1(868-1441) binds PAX3(1-319)
Inputs: NCOA1 (868-1441) + PAX3 (1-479)
Outputs: NCOA1(868-1441):PAX3(1-319)
Location: nucleoplasm
A chromosomal aberration involving the nuclear receptor coactivator NCOA1 and paired box protein Pax-3 (PAX3) is a cause of rhabdomyosarcoma (RMS). Translocation t(2;2)(q35;p23) with PAX3 generates the NCOA1-PAX3 oncogene consisting of the N-terminus part of PAX3 and the C-terminus part of NCOA1. The fusion protein acts as a transcriptional activator. RMS is the most common soft tissue carcinoma in childhood, representing 5-8% of all malignancies in children (Wachtel et al. 2004).
Where:
  NCOA1(868-1441):PAX3(1-319) = complex of NCOA1 (868-1441), PAX3 (1-479)
Evidence (PubMed): 15313887

9. EP300 acetylates histone H2A, H2B, H3, H4
Inputs: Ac-CoA + Histone H2A, H2B, H3, H4
Outputs: AcK-histone H2A, H2B, H3, H4 + CoA
Location: nucleoplasm
Enzyme or catalyst: EP300, histone acetyltransferase activity (EC 2.3.1.48)
EP300 and the related CREBBP are transcriptional regulators that interact with many other proteins. They have overlapping functions but also unique properties, particularly in vivo (Kalkhoven 2004). CREBBP and EP300 proteins are able to form a physical bridge between DNA-binding transcription factors and the RNA polymerase II complex. Histones are believed to be their main acetylation targets, but their ability to acetylate and thereby regulate transcription factors such as p53 (Gu & Roeder 1997) is also believed to be crucial (Kasper et al. 2006). EP300 can acetylate lysine-6 of histone H2A (H2AK5), lysines-12 (H2BK11), 15 (H2BK14) and to a lesser extent 5 and 20 of histone H2B, but preferentially acetylates lysines 14 and 18 of histone H3 and lysines 5 and 8 of histone H4 (Ogryzko et al. 1996, Schiltz et al. 1999). Heterozygous knockout of Ep300 is embryonic-lethal (Yao et al. 1998). Conditional knockouts have a phenotype that overlaps with that of conditional CREBBP knockouts (Kasper et al. 2006).
Where:
  Histone H2A, H2B, H3, H4 = any of Histone H2A, Histone H2B, Replicative histone H3, HIST1H4 (H4C1)
  AcK-histone H2A, H2B, H3, H4 = any of AcK6-histone H2A, AcK(6,13,16,21)- histone H2B, AcK(5,15,19,24)-histone H3, AcK(6,9,13,17)-HIST1H4
  AcK6-histone H2A = any of AcK6-histone HIST1H2A, AcK6-histone HIST2H2A, AcK6-HIST3H2A
  AcK6-histone HIST1H2A = any of Ack6-HIST1H2AA (H2AC1), Ack6-HIST1H2AB (H2AC4), Ack6-HIST1H2AC (H2AC6), Ack6-HIST1H2AD (H2AC7), Ack6-HIST1H2AG, Ack6-HIST1H2AH, Ack6-HIST1H2AJ
  Ack6-HIST1H2AA (H2AC1): with N6-acetyl-L-lysine at 6
  Ack6-HIST1H2AB (H2AC4): with N6-acetyl-L-lysine at 6
  Ack6-HIST1H2AC (H2AC6): with N6-acetyl-L-lysine at 6
  Ack6-HIST1H2AD (H2AC7): with N6-acetyl-L-lysine at 6
  Ack6-HIST1H2AG: with N6-acetyl-L-lysine at 6
  Ack6-HIST1H2AH: with N6-acetyl-L-lysine at 6
  Ack6-HIST1H2AJ: with N6-acetyl-L-lysine at 6
  AcK6-histone HIST2H2A = any of AcK6-HIST2H2AA3, AcK6-HIST2H2AB, AcK6-HIST2H2AC
  AcK6-HIST2H2AA3: with N6-acetyl-L-lysine at 6
  AcK6-HIST2H2AB: with N6-acetyl-L-lysine at 6
  AcK6-HIST2H2AC: with N6-acetyl-L-lysine at 6
  AcK6-HIST3H2A: with N6-acetyl-L-lysine at 6
  AcK(6,13,16,21)- histone H2B = any of AcK(6,13,16,21)-histone HIST1H2B, AcK(6,13,16,21)-HIST2H2BE, AcK(6,13,16,21)-HIST2H2BF, AcK(6,13,16,21)-HIST3H2BB
  AcK(6,13,16,21)-histone HIST1H2B = any of AcK(7,14,17,22)-HIST1H2BA, AcK(6,13,16,21)-HIST1H2BB, AcK(6,13,16,21)-HIST1H2BC, AcK(6,13,16,21)-HIST1H2BD, AcK(6,13,16,21)-HIST1H2BH, AcK(6,13,16,21)-HIST1H2BJ, AcK(6,13,16,21)-HIST1H2BK, AcK(6,13,16,21)-HIST1H2BL, AcK(6,13,16,21)-HIST1H2BM, AcK(6,13,16,21)-HIST1H2BN, AcK(6,13,16,21)-HIST1H2BO
  AcK(7,14,17,22)-HIST1H2BA = any of AcK22-HIST1H2BA (H2BC1), AcK17-HIST1H2BA (H2BC1), AcK14-HIST1H2BA (H2BC1), AcK7-HIST1H2BA (H2BC1)
  AcK22-HIST1H2BA (H2BC1): with N6-acetyl-L-lysine at 22
  AcK17-HIST1H2BA (H2BC1): with N6-acetyl-L-lysine at 17
  AcK7-HIST1H2BA (H2BC1): with N6-acetyl-L-lysine at 7
  AcK(6,13,16,21)-HIST1H2BB = any of AcK6-HIST1H2BB (H2BC3), AcK13-HIST1H2BB (H2BC3), AcK16-HIST1H2BB (H2BC3), AcK21-HIST1H2BB (H2BC3)
  AcK6-HIST1H2BB (H2BC3): with N6-acetyl-L-lysine at 6
  AcK16-HIST1H2BB (H2BC3): with N6-acetyl-L-lysine at 16
  AcK21-HIST1H2BB (H2BC3): with N6-acetyl-L-lysine at 21
  AcK(6,13,16,21)-HIST1H2BC = any of AcK6-HIST1H2BC (H2BC4), AcK13-HIST1H2BC (H2BC4), AcK16-HIST1H2BC (H2BC4), AcK21-HIST1H2BC (H2BC4)
  AcK6-HIST1H2BC (H2BC4): with N6-acetyl-L-lysine at 6
  AcK16-HIST1H2BC (H2BC4): with N6-acetyl-L-lysine at 16
  AcK21-HIST1H2BC (H2BC4): with N6-acetyl-L-lysine at 21
  AcK(6,13,16,21)-HIST1H2BD = any of Histone H2B.b (H2BC5) {N6-acetyl-L-lysine at 6}, AcK13-HIST1H2BD (H2BC5), Histone H2B.b (H2BC5) {N6-acetyl-L-lysine at 16}, AcK21-HIST1H2BD (H2BC5)
  AcK21-HIST1H2BD (H2BC5): with N6-acetyl-L-lysine at 21
  AcK(6,13,16,21)-HIST1H2BH = any of AcK6-HIST1H2BH (H2BC9), AcK13-HIST1H2BH (H2BC9), AcK16-HIST1H2BH (H2BC9), Histone H2B.j (H2BC9)
  AcK6-HIST1H2BH (H2BC9): with N6-acetyl-L-lysine at 6
  AcK16-HIST1H2BH (H2BC9): with N6-acetyl-L-lysine at 16
  Histone H2B.j (H2BC9): with N6-acetyl-L-lysine at 21
  AcK(6,13,16,21)-HIST1H2BJ = any of AcK6-HIST1H2BJ, AcK13-HIST1H2BJ, Histone H2B.r, AcK21-HIST1H2BJ
  AcK6-HIST1H2BJ: with N6-acetyl-L-lysine at 6
  Histone H2B.r: with N6-acetyl-L-lysine at 16
  AcK21-HIST1H2BJ: with N6-acetyl-L-lysine at 21
  AcK(6,13,16,21)-HIST1H2BK = any of AcK6-HIST1H2BK, Histone H2B K, AcK16-HIST1H2BK, AcK21-HIST1H2BK
  AcK6-HIST1H2BK: with N6-acetyl-L-lysine at 6
  AcK16-HIST1H2BK: with N6-acetyl-L-lysine at 16
  AcK21-HIST1H2BK: with N6-acetyl-L-lysine at 21
  AcK(6,13,16,21)-HIST1H2BL = any of AcK6-HIST1H2BL, AcK13-HIST1H2BL, AcK16-HIST1H2BL, AcK21-HIST1H2BL
  AcK6-HIST1H2BL: with N6-acetyl-L-lysine at 6
  AcK16-HIST1H2BL: with N6-acetyl-L-lysine at 16
  AcK21-HIST1H2BL: with N6-acetyl-L-lysine at 21
  AcK(6,13,16,21)-HIST1H2BM = any of AcK6-HIST1H2BM, AcK13-HIST1H2BM, AcK16-HIST1H2BM, AcK21-HIST1H2BM
  AcK6-HIST1H2BM: with N6-acetyl-L-lysine at 6
  AcK16-HIST1H2BM: with N6-acetyl-L-lysine at 16
  AcK21-HIST1H2BM: with N6-acetyl-L-lysine at 21
  AcK(6,13,16,21)-HIST1H2BN = any of AcK6-HIST1H2BN, AcK13-HIST1H2BN, AcK16-HIST1H2BN, AcK21-HIST1H2BN
  AcK6-HIST1H2BN: with N6-acetyl-L-lysine at 6
  AcK16-HIST1H2BN: with N6-acetyl-L-lysine at 16
  AcK21-HIST1H2BN: with N6-acetyl-L-lysine at 21
  AcK(6,13,16,21)-HIST1H2BO = any of AcK6-HIST1H2BO, AcK13-HIST1H2BO, AcK16-HIST1H2BO, AcK21-HIST1H2BO
  AcK6-HIST1H2BO: with N6-acetyl-L-lysine at 6
  AcK16-HIST1H2BO: with N6-acetyl-L-lysine at 16
  AcK21-HIST1H2BO: with N6-acetyl-L-lysine at 21
  AcK(6,13,16,21)-HIST2H2BE = any of AcK6-HIST2H2BE, AcK13-HIST2H2BE, Histone H2B.q, AcK21-HIST2H2BE
  AcK6-HIST2H2BE: with N6-acetyl-L-lysine at 6
  Histone H2B.q: with N6-acetyl-L-lysine at 16
  AcK21-HIST2H2BE: with N6-acetyl-L-lysine at 21
  AcK(6,13,16,21)-HIST2H2BF = any of AcK6-HIST2H2BF, AcK13-HIST2H2BF, AcK16-HIST2H2BF, AcK21-HIST2H2BF
  AcK6-HIST2H2BF: with N6-acetyl-L-lysine at 6
  AcK16-HIST2H2BF: with N6-acetyl-L-lysine at 16
  AcK21-HIST2H2BF: with N6-acetyl-L-lysine at 21
  AcK(6,13,16,21)-HIST3H2BB = any of AcK6-HIST3H2BB, AcK13-HIST3H2BB, AcK16-HIST3H2BB, AcK21-HIST3H2BB
  AcK6-HIST3H2BB: with N6-acetyl-L-lysine at 6
  AcK16-HIST3H2BB: with N6-acetyl-L-lysine at 16
  AcK21-HIST3H2BB: with N6-acetyl-L-lysine at 21
  AcK(5,15,19,24)-histone H3 = any of AcK(5,15,19,24)-HIST1H3A, AcK(5,15,19,24)-HIST2H3A
  AcK(5,15,19,24)-HIST1H3A = any of Histone H3a (H3C1) {N6-acetyl-L-lysine at 5}, Histone H3a (H3C1) {N6-acetyl-L-lysine at 15}, Histone H3a (H3C1) {N6-acetyl-L-lysine at 16}, Histone H3a (H3C1) {N6-acetyl-L-lysine at 24}
  AcK(5,15,19,24)-HIST2H3A = any of AcK5-HIST2H3A (H3C15), Ack15-HIST2H3A (H3C15), AcK19-HIST2H3A (H3C15), AcK24-HIST2H3A (H3C15)
  AcK5-HIST2H3A (H3C15): with N6-acetyl-L-lysine at 5
  AcK19-HIST2H3A (H3C15): with N6-acetyl-L-lysine at 19
  AcK24-HIST2H3A (H3C15): with N6-acetyl-L-lysine at 24
  AcK(6,9,13,17)-HIST1H4 = any of AcK6-HIST1H4 (H4C1), AcK9-HIST1H4 (H4C1), AcK13-HIST1H4 (H4C1), AcK17-HIST1H4 (H4C1)
  AcK6-HIST1H4 (H4C1): with N6-acetyl-L-lysine at 6
  AcK13-HIST1H4 (H4C1): with N6-acetyl-L-lysine at 13
  AcK17-HIST1H4 (H4C1): with N6-acetyl-L-lysine at 17
Evidence (PubMed): 15313412, 16428436, 8945521, 9590171, 9880483, 9288740

10. KAT6A, KAT6B-containing ING5 complexes acetylate replicative histone H3
Inputs: Replicative histone H3 + Ac-CoA
Outputs: CoA + AcK15-histone H3
Location: nucleoplasm
Enzyme or catalyst: KAT6-ING5 complex, histone acetyltransferase activity (EC 2.3.1.48)
KAT6A (Monocytic leukemia zinc finger protein, MOZ) and KAT6B (Monocytic leukemia zinc finger protein-related factor, MORF) are member of the MYST family of histone acetyltransferases, named after the founding members MOZ, Ybf2/Sas3, Sas2 and TIP60 (Borrow et al. 1996, Reifsnyder et al. 1996). The presence of a MYST domain is the only common structural motif in this family. MOZ and MORF are highly homologous (overall amino-acid sequence identity, 60%; similarity, 66%) but distinct from other family members (Yang & Ullah 2007).
KAT6A and KAT6B have intrinsic histone acetyltransferase activity (Champagne et al. 1999, 2001). Both can form tetrameric 'ING5' complexes with BRPF1 (possibly BRPF2 and 3), EAF6 and ING5. BRPF1 and EAF6 drastically stimulate the acetyltransferase activities of KAT6A/B against nucleosomal histone H3 (Doyon et al. 2006, Ullah et al. 2008). ING5-MOZ/MORF complexes acetylate only histone H3 at lysine-14.
KAT6A homozygous mice die at birth, with reduced hematopoiesis and profound defects in the stem cell compartment. These mice have no long-term repopulating stem cells and display substantial reduction in the number of multipotent cells able to form spleen colonies (Thomas et al. 2006). Chromosomal rearrangements of the KAT6A gene are associated with acute myeloid leukemia (AML), uterine leiomyomata and therapy-related myelodysplastic syndromes (Yang & Ullah, 2007).
Mutations in KAT6B are the cause of the Say-Barber-Biesecker variant of Ohdo syndrome and Genitopatellar syndrome (Campeau et al. 2012, Szakszon et al. 2013).
Where:
  KAT6-ING5 complex = complex of KAT6A,B, ING5, BRPF1, (BRPF2, 3), MEAF6
  KAT6A,B = any of KAT6A, KAT6B
  BRPF1, (BRPF2, 3) = any of BRPF1, BRD1, BRPF3
Evidence (PubMed): 8782817, 16387653, 11313971, 16651658, 23436491, 8782818, 22265014, 17694082, 18794358, 10497217

11. MSL acetylates histone H4
Inputs: HIST1H4 (H4C1) + Ac-CoA
Outputs: CoA + AcK17-HIST1H4 (H4C1)
Location: nucleoplasm
Enzyme or catalyst: MSL, histone acetyltransferase activity (EC 2.3.1.48)
The MSL complex has histone acetyltransferase (HAT) activity with a high specificity for histone H4 lysine-17 (H4K16) (Smith et al. 2000, 2005, Conrad et al. 2012). The subunit responsible for this activity is KAT8 (Males Absent on the First, MOF) a member of the MYST (named for yeast and human members MOZ, YBF2, SAS2, and Tip60) HAT family. In Drosophilla, the MSL complex associates at hundreds of sites along the X chromosome in somatic cells, resulting in the hyperacetylation of H4K16 (Lavender et al. 1994, Smith et al. 2000). In humans MSL is responsible for the majority of H4 acetylation at lysine-17 in the cell. KAT8 is a component of other complexes (Smith et al. 2005, Mendjan et al. 2006, Cai et al. 2010).
Where:
  MSL = complex of MSL3, KAT8, MSL1, MSL2
Evidence (PubMed): 10786633, 22421046, 7981944, 20018852, 10594033, 16227571, 16543150

12. Type B histone acetlytransferase complex acetylates histone H4
Inputs: HIST1H4 (H4C1) + 2 Ac-CoA
Outputs: 2 CoA + AcK5,12-HIST1H4A (H4C1)
Location: nucleoplasm
Enzyme or catalyst: HAT1:RBBP7, histone acetyltransferase activity (EC 2.3.1.48)
In humans, newly synthesized histone H4 is acetylated by the cytoplasmic Type B histone acetyltransferase (HAT) complex, which is composed of RBBP7 and HAT1. This interacts with histones H4 and H2A, acetylating soluble but not nucleosomal histone H4 at lysine-6 (H4K5) and lysine-13 (H4K12) and to a lesser extent lysine-6 of histone H2A (H2AK5) (Verreault et al. 1996). The HAT1:RBBP7 complex is part of the sNASP complex, a chaperone for H3-H4 (Campos et al. 2010). HAT1 also has a role in homologous recombination repair, probably as part of a larger complex, facilitating the enrichment of H4K5/K12-acetylated H3.3 to double-strand breaks thereby marking the damaged area for subsequent recruitment of key repair factors (Yang et al. 2013).
N.B. Coordinates of post-translational modifications described here follow UniProt standard practice whereby coordinates refer to the translated protein before any further processing. Histone literature typically refers to coordinates of the protein after the initiating methionine has been removed. Therefore the coordinates of post-translated residues in the Reactome database and described here are frequently +1 when compared with the literature.
Where:
  AcK5,12-HIST1H4A (H4C1): with N6-acetyl-L-lysine at 6, N6-acetyl-L-lysine at 13
  HAT1:RBBP7 = complex of HAT1, RBBP7
Evidence (PubMed): 9427644, 20953179, 23653357

13. NSL acetylates histone H4
Inputs: 3 HIST1H4 (H4C1) + Ac-CoA
Outputs: AcK-HIST1H4 + CoA
Location: nucleoplasm
Enzyme or catalyst: NSL (PHF20), histone acetyltransferase activity (EC 2.3.1.48)
KAT8 (MOF, MYST1) is a member of the MYST (Moz-Ybf2/Sas3-Sas2-Tip60) family of histone acetyltransferases (HATs). KAT8 is the catalytic component of the nine-subunit non-specific lethal (NSL) complex (Mendjan et al. 2006, Cai et al. 2010).
NSL acetylates histone H4 on lysines 17 (H4K16), 6 (H4K5) and 9 (H4K8) (Cai et al. 2010).
KAT8 is also the catalytic subunit of the male-specific lethal (MSL) complex, which acetylates almost exclusively H4K16 and is responsible for a large fraction of H4K16 acetylation in human cells (Smith et al. 2005).
N.B. Coordinates of post-translational modifications described here follow UniProt standard practice whereby coordinates refer to the translated protein before any further processing. Histone literature typically refers to coordinates of the protein after the initiating methionine has been removed. Therefore the coordinates of post-translated residues in the Reactome database and described here are frequently +1 when compared with the literature.
Where:
  AcK-HIST1H4 = any of AcK6-HIST1H4 (H4C1), AcK9-HIST1H4 (H4C1), AcK17-HIST1H4 (H4C1)
  NSL (PHF20) = complex of KAT8, KANSL2, KANSL3, OGT, KANSL1, HCFC1, MCRS1, WDR5, PHF20
Evidence (PubMed): 20018852, 16227571, 16543150

14. NCOA2(869-1464) binds KAT6A(1-1118)
Inputs: KAT6A + NCOA2 (869-1464)
Outputs: NCOA2(869-1464):KAT6A(1-1118)
Location: nucleoplasm
Chromosomal aberrations involving nuclear receptor coactivator 2 (NCOA2) and histone acetyltransferase KAT6A (KAT6A aka MOZ) may be a cause of acute myeloid leukemias. Inversion inv8(p11;q13) generates the KAT6A-NCOA2 oncogene, which consists of the N-terminal part of KAT6A and the C-terminal part of NCOA2. KAT6A-NCOA2 binds to CREBBP and disrupts its function in transcription activation (Carapeti et al. 1998).
Where:
  NCOA2(869-1464):KAT6A(1-1118) = complex of KAT6A, NCOA2 (869-1464)
Evidence (PubMed): 9558366

15. CLOCK acetylates lysine-10 of histone H3, H4
Inputs: Ac-CoA + Histone H3, H4
Outputs: AcK10-histone H3, AcK-HIST1H4 + CoA
Location: nucleoplasm
Enzyme or catalyst: CLOCK, histone acetyltransferase activity (EC 2.3.1.48)
CLOCK is a central element of the core clock mechanism that governs circadian rhythms. It has intrinsic histone acetyltransferase (HAT) activity which regulates the transcription of many clock-controlled genes (Doi et al. 2006, Hirayama et al. 2007). The carboxy-terminal region of CLOCK displays significant sequence homology with the carboxy-terminal domain of NCOA3 (ACTR), which also has intrinsic HAT activity (Chen et al. 1997). CLOCK acetylates histones H3 and H4 with greatest activity at H3K14, lesser activity at H3K9, but does not acetylate H2A and H2B (Doi et al. 2006 and Nakahata et al. 2007).
Where:
  AcK10-histone H3, AcK-HIST1H4 = any of AcK10-histone H3, AcK-HIST1H4 (H4C1)
  AcK10-histone H3 = any of Histone H3a (H3C1) {N6-acetyl-L-lysine at 10}, Ack10-HIST2H3A (H3C15)
  Ack10-HIST2H3A (H3C15): with N6-acetyl-L-lysine at 10
Evidence (PubMed): 17317138, 18075593, 16678094, 22834651, 9267036

Members (108): ACTB, ACTL6A, ATF2, ATXN7, ATXN7L3, BRD1, BRD8, BRPF1, BRPF3, CLOCK, CREBBP, DMAP1, DR1, ELP1, ELP2, ELP3, ELP4, ELP5, ELP6, ENY2, EP300, EP400, EPC1, H2AC1, H2AC11, H2AC12, H2AC14, H2AC18, H2AC20, H2AC21, H2AC25, H2AC4, H2AC6, H2AC7, H2BC1, H2BC11, H2BC12, H2BC13, H2BC14, H2BC15, H2BC17, H2BC18, H2BC21, H2BC26, H2BC3, H2BC4, H2BC5, H2BC9, H3C1, H3C15, H4C1, HAT1, HCFC1, ING3, ING4, ING5, JADE1, JADE2, JADE3, KANSL1, KANSL2, KANSL3, KAT14, KAT2A, KAT2B, KAT5, KAT6A, KAT6B, KAT7, KAT8, MBIP, MCRS1, MEAF6, MORF4L1, MORF4L2, MRGBP, MSL1, MSL2, MSL3, NCOA1, NCOA2, OGT, PAX3, PHF20, RBBP7, RUVBL1, RUVBL2, SAP130, SGF29, SUPT20H, SUPT3H, SUPT7L, TADA1, TADA2A, TADA2B, TADA3, TAF10, TAF12, TAF5L, TAF6L, TAF9, TRRAP, USP22, VPS72, WDR5, YEATS2, YEATS4, ZZZ3